Pathway figure: Alterations of Signaling Pathways in Essential Thrombocythemia with Calreticulin Mutation
Paper: Alterations of Signaling Pathways in Essential Thrombocythemia with Calreticulin Mutation. Wuhan Hui, et al. Cancer Manag Res. 2021;13:6231-6238. PMC8357313, F1

Caption: The dysregulated proteins from the ET with CALR mutation highlighted in green within the current signaling pathway by IPA analysis.
